Aldehyde dehydrogenase family 8 member A1 (gene ALDH8A1, UniProt Q9H2A2, HMDBP08859, locus 6q23.2); also called Aldehyde dehydrogenase 12

Organism: Homo sapiens
EC: 1.2.1.32
Location: Cytoplasm
General function: Involved in oxidoreductase activity
Specific function: Converts 9-cis-retinal to 9-cis-retinoic acid. Has lower activity towards 13-cis-retinal. Has much lower activity towards all-trans-retinal. Has highest activity with benzaldehyde and decanal (in vitro). Has a preference for NAD, but shows considerable activity with NADP (in vitro)
Domains: Aldedh (PF00171)

Associated metabolites
NAD; NADP; Benzaldehyde; 9-cis-Retinal; Decanal

Gene Ontology
Function: oxidoreductase activity; catalytic activity
Process: metabolic process; oxidation reduction

References
PMID 14574404, PMID 14702039, PMID 15489334, PMID 19690332, PMID 11007799